Fluanisone (INN)
KEGG drug D02621

Properties:
- Formula: C21H25FN2O2
- Exact mass: 356.1900
- Mol weight: 356.43

Efficacy:
- Antipsychotic, Sedative

Interactions:
- Drug interaction

Class:
- Neuropsychiatric agent
- DG03200  Antipsychotic agent
- DG01940  Butyrophenone derivative

Classification:
- Anatomical Therapeutic Chemical (ATC) classification > N NERVOUS SYSTEM > N05 PSYCHOLEPTICS > N05A ANTIPSYCHOTICS > N05AD Butyrophenone derivatives > N05AD09 Fluanisone
- Drug groups > Neuropsychiatric agent > DG03200  Antipsychotic agent > DG01940  Butyrophenone derivative

Comment:
- Butyrophenone derivative
- ATC code: N05AD09

Cross-references:
- CAS: 1480-19-9
- PubChem: 17396791
- ChEBI: 177744
- LigandBox: D02621
- NIKKAJI: J7.500K
